MRE11 (SGD:S000004837)
GO-CAM causal activity model. Organism: Saccharomyces cerevisiae S288C.

Annotated activities:
- MRE11 has 3'-5' exonuclease activity [direct assay: PMID 11454871]
- MRE11 has DNA endonuclease activity [direct assay: PMID 16116037]
- MRE11 has G-quadruplex DNA binding [direct assay: PMID 17698079]
- MRE11 has double-stranded telomeric DNA binding [direct assay: PMID 17698079]
- MRE11 has endonuclease activity [direct assay: PMID 9858579]
- MRE11 has molecular adaptor activity [genetic interaction: PMID 9845372]
- MRE11 acts in double-strand break repair via break-induced replication [mutant phenotype: PMID 17321803]
- MRE11 acts in regulation of transcription by RNA polymerase II (part of meiotic cell cycle) [mutant phenotype: PMID 17396017]
- MRE11 acts in DNA double-strand break processing involved in repair via synthesis-dependent strand annealing [mutant phenotype: PMID 23254329]
- MRE11 acts in ascospore formation [mutant phenotype: PMID 17396017]
- MRE11 acts in telomere maintenance [mutant phenotype: PMID 9501103]
- MRE11 acts in DNA repair [mutant phenotype: PMID 7789757]
- MRE11 acts in mitochondrial double-strand break repair via homologous recombination [mutant phenotype: PMID 22214610]
- MRE11 acts in maintenance of DNA trinucleotide repeats [mutant phenotype: PMID 27173583]
- MRE11 acts in double-strand break repair via nonhomologous end joining [mutant phenotype: PMID 9501103]
- MRE11 acts in base-excision repair [mutant phenotype: PMID 20040573]
- MRE11 acts in reciprocal meiotic recombination [mutant phenotype: PMID 8417989]
- MRE11 has single-stranded telomeric DNA binding [direct assay: PMID 17698079]
- MRE11 has telomeric repeat DNA binding [direct assay: PMID 15721260]
Other statements:
- MRE11 (contributes to AMP kinase activity) [direct assay: PMID 17349953]
- MRE11 (located in mitochondrion) [high throughput direct assay: PMID 14576278]
- MRE11 (located in nucleus) [direct assay: PMID 15548595]
- MRE11 (part of Mre11 complex) [physical interaction: PMID 9845372]